MNXR203302: reaction in the MetaNetX namespace

Reaction: acetyl-CoA + hancockiamide A = hancockiamide B + H(+) + CoA
Mass and charge balanced.

The same reaction in each source database:
- Rhea 81139: hancockiamide A + acetyl-CoA = hancockiamide B + CoA + H(+)
